Relations of Homo sapiens DPM1 in Recon X, through Pathway Commons
Pathway Commons derived these pairs by rule from the database's reactions. Any PMIDs belong to those reactions, and may not test the pair.

DPM1 catalyses a step that precedes the step catalysed by ALG10 [PMID 11420690].
DPM1 controls consumption of (alpha-D-mannosyl)5-beta-D-mannosyldiacetylchitobiosyldiphosphodolichol [PMID 11420690]; dolichyl D-mannosyl phosphate [PMID 11420690].
DPM1 controls production of (alpha-D-mannosyl)6-beta-D-mannosyl-diacetylchitobiosyldiphosphodolichol [PMID 11420690]; dolichyl phosphate(2-) [PMID 11420690].
DPM1 is in a complex with DPM2 [PMID 10835346, 14681455, 28616799]; DPM3 [PMID 10835346, 14681455, 28616799].